Category: BZIP
Organism: Homo sapiens
Source: UniProt family, family

Members (55):
1. ATF1, ATF2, ATF3, ATF4, ATF5, ATF6, ATF6B, ATF7, BACH1, BACH2, BATF, BATF2, BATF3, CEBPA, CEBPB, CEBPD, CEBPE, CEBPG, CREB1, CREB3, CREB3L1, CREB3L2, CREB3L3, CREB3L4, CREB5, CREBL2, CREBRF, CREBZF, CREM, DBP, DDIT3, FOS, FOSB, FOSL1, FOSL2, HLF, JDP2, JUN, JUNB, JUND, MAF, MAFA, MAFB, MAFF, MAFG, MAFK, NFE2, NFE2L1, NFE2L2, NFE2L3
2. NFIL3, NFILZ, NRL, TEF, XBP1